A human signalling or metabolic network element (an asterisk marks a variant)

## Definition
NADP+ -- H6PD -> NADPH

## Steps
1. NADP+ is converted or moved to NADPH by H6PD.

## Metabolites
  NADP+ (C00006)
  NADPH (C00005)

## Genes
  H6PD; hexose-6-phosphate dehydrogenase/glucose 1-dehydrogenase (GeneID 9563)

Name of this network: NADPH generation
KEGG network element N00311, Homo sapiens
Type: Reference

## Network maps
  Steroid hormone biosynthesis (nt06019)

## References
  Senesi S et al. Hexose-6-phosphate dehydrogenase in the endoplasmic reticulum. Biol Chem 391:1-8 (2010) PMID:19804362
